Enzyme: dimethylamine---corrinoid protein Co-methyltransferase
EC 2.1.1.249
Class: Transferases > Transferring one-carbon groups > Methyltransferases
Systematic name: dimethylamine:5-hydroxybenzimidazolylcobamide Co-methyltransferase
Also called: mtbB (gene name); dimethylamine methyltransferase

Reaction
- dimethylamine + a [Co(I) dimethylamine-specific corrinoid protein] = a [methyl-Co(III) dimethylamine-specific corrinoid protein] + methylamine

Reactions in KEGG
- Dimethylamine + Coenzyme M <=> 2-(Methylthio)ethanesulfonate + Methylamine (R09999)
- Dimethylamine + Co(I) corrinoid protein <=> Methylamine + Methyl-Co(III) corrinoid protein (R10015)

Substrates
- dimethylamine; [Co(I) dimethylamine-specific corrinoid protein]

Products
- [methyl-Co(III) dimethylamine-specific corrinoid protein]; methylamine

Pathways
- Methane metabolism (map00680)
- Microbial metabolism in diverse environments (map01120)

Comment
- The enzyme, which catalyses the transfer of a methyl group from dimethylamine to a dimethylamine-specific corrinoid protein (MtbC), is involved in methanogenesis from dimethylamine. The enzyme contains the unusual amino acid pyrrolysine [3]. Methylation of the corrinoid protein requires the central cobalt to be in the Co(I) state. During methylation the cobalt is oxidized to the Co(III) state. The methylated corrinoid protein is substrate for EC 2.1.1.247, methylated methylamine-specific corrinoid protein:coenzyme M methyltransferase.

Orthologs
- dimethylamine---corrinoid protein Co-methyltransferase (mtbB, K16178)

History
- EC 2.1.1.249 created 2012

References
- Wassenaar RW et al. Purification and characterization of dimethylamine:5-hydroxybenzimidazolyl-cobamide methyltransferase from Methanosarcina barkeri Fusaro. Eur J Biochem 253:692-7 (1998) PMID:9654067
- Ferguson DJ Jr et al. Reconstitution of dimethylamine:coenzyme M methyl transfer with a discrete corrinoid protein and two methyltransferases purified from Methanosarcina barkeri. J Biol Chem 275:29053-60 (2000) PMID:10852929
- Krzycki JA. Function of genetically encoded pyrrolysine in corrinoid-dependent methylamine methyltransferases. Curr Opin Chem Biol 8:484-91 (2004) PMID:15450490
